Resorcylate decarboxylase (EC 4.1.1.103): catalytic mechanism

γ-Resorcylate decarboxylase (γ-RSD) has evolved to catalyse the decarboxylation of 2,6-dihydroxybenzoate to resorcinol. This enzyme is of significant interest because of its potential for the production of γ-resorcylate and other benzoic acid derivatives under environmentally sustainable conditions. It contains a manganese ion and an aspartate in the active site responsible for the reaction. The reaction is reversible, but equilibrium greatly favors the decarboxylation reaction.
Reference protein: Gamma-resorcylate decarboxylase, Bpro_2061 (Q12BV1) of Polaromonas sp. (strain JS666 / ATCC BAA-500)
Reaction: 2,6-dihydroxybenzoate (CHEBI:131450) + hydron (CHEBI:15378) => carbon dioxide (CHEBI:16526) + resorcinol (CHEBI:27810)

Catalytic residues:
- His164 (His164 in PDB 4qro chain G, CATH 3.20.20.140): metal ligand
- Glu8 (Glu8 in PDB 4qro chain G, CATH 3.20.20.140): metal ligand
- Asp287 (Asp287 in PDB 4qro chain G, CATH 3.20.20.140): metal ligand, proton donor
- His10 (His10 in PDB 4qro chain G, CATH 3.20.20.140): metal ligand

Mechanism proposal 1 (rating 3 of 3): In the proposed reaction mechanism, gamma-resorcylate binds 2,6-dihydroxybenzoate by direct coordination of the active site manganese ion to the carboxylate anion and one of the adjacent phenolic oxygens of the substrate. The enzyme subsequently catalyzes the transfer of a proton to C1 of gamma-resorcylate. This causes the decarboxylation of the substrate. This reaction is reversible but highly in favour of the decarboxylation reaction.
Step 1. Asp287 protonates the C1 of the substrate. This forms an intermediate.
Step 2. The intermediate collapses with a bond rearrangement. The carboxylate leaves the substrate as carbon dioxide.
Chemical components: overall product formed, unimolecular elimination by the conjugate base, intermediate collapse, overall reactant used, intramolecular rearrangement, intermediate formation, proton transfer
References: γ-Resorcylate catabolic-pathway genes in the soil actinomycete Rhodococcus jostii RHA1. (PMID:26319878); Crystal structures of nonoxidative zinc-dependent 2,6-dihydroxybenzoate (gamma-resorcylate) decarboxylase from Rhizobium sp. strain MTP-10005. (PMID:16963440); doi:https://doi.org/10.1021/acs.biochem.7b01213; doi:https://doi.org/10.3389/fchem.2018.00608
